Pathway: pyridoxine 5'-phosphate biosynthesis
Organism: Teredinibacter turnerae (strain ATCC 39867 / T7901)

Class: Cofactor biosynthesis

Sub-pathway: pyridoxine 5'-phosphate from D-erythrose 4-phosphate
Step 2 of 5: Erythronate-4-phosphate dehydrogenase, gene pdxB (TERTU_1127), UniProt C5BR49, EC 1.1.1.290
  4-phospho-D-erythronate + NAD(+) = (R)-3-hydroxy-2-oxo-4-phosphooxybutanoate + NADH + H(+) [RHEA:18829]
  Location: Cytoplasm
  Function: Catalyzes the oxidation of erythronate-4-phosphate to 3-hydroxy-2-oxo-4-phosphonooxybutanoate.
  Evidence for the pathway: by sequence model
